MNXR183792: reaction in the MetaNetX namespace

Reaction: ent-cassa-12,15-dien-2beta-ol (MNXM147757) + Reduced flavin (MNXM728242) + O2 (MNXM735438) = Flavin (MNXM729101) + ent-cassa-12,15-dien-2-one (MNXM745663) + 2 H2O (WATER)
Not balanced or not checked.
Compounds:
- ent-cassa-12,15-dien-2beta-ol (MNXM147757; chebi:138967), C20H32O, charge 0, SMILES C=CC1=CC[C@@H]2[C@H](CC[C@@H]3C(C)(C)C[C@H](O)C[C@@]23C)[C@@H]1C
- Reduced flavin (MNXM728242; seedM:cpd21035), C12H11N4O2*, charge 0, SMILES [*]N1C2=CC(C)=C(C)C=C2NC2C(=O)NC(=O)N=C21
- O2 (MNXM735438; chebi:15379), O2, charge 0, SMILES O=O
- Flavin (MNXM729101; seedM:cpd11630), C12H9N4O2*, charge 0, SMILES [*]N1C2=CC(C)=C(C)C=C2N=C2C(=O)NC(=O)N=C21
- ent-cassa-12,15-dien-2-one (MNXM745663; chebi:138969), C20H30O, charge 0, SMILES C=CC1=CC[C@@H]2[C@H](CC[C@@H]3C(C)(C)CC(=O)C[C@@]23C)[C@@H]1C
- H2O (WATER; mnx:WATER), H2O, charge 0, SMILES [H]O[H]

The same reaction in each source database:
- ModelSEED rxn40995: O2 + Reduced flavin + ent-cassa-12,15-dien-2beta-ol = 2 H2O + H+ + Flavin + ent-cassa-12,15-dien-2-one
